MNXR205595: reaction in the MetaNetX namespace

Reaction: 1-phosphatidyl-1D-myo-inositol 5-phosphate(3-) + H2O = 1-phosphatidyl-1D-myo-inositol(1-) + phosphate
Mass and charge balanced.

The same reaction in each source database:
- VMH HMR_6583: Water + 1-phosphatidyl-1D-myo-inositol 5-phosphate(3-) => hydrogenphosphate + 1-phosphatidyl-1D-myo-inositol(1-)
- VMH HMR_6584: Water + 1-phosphatidyl-1D-myo-inositol 5-phosphate(3-) => hydrogenphosphate + 1-phosphatidyl-1D-myo-inositol(1-)
- VMH RE1448N: Water + 1-phosphatidyl-1D-myo-inositol 5-phosphate(3-) => 1-phosphatidyl-1D-myo-inositol(1-) + hydrogenphosphate
- VMH RE1448R: Water + 1-phosphatidyl-1D-myo-inositol 5-phosphate(3-) => hydrogenphosphate + 1-phosphatidyl-1D-myo-inositol(1-)
